MNXR105816: Y+LAT2 Utilized transport

Reaction: Na(+) [side 1] + L-isoleucine [side 1] + L-tyrosine [side 2] = Na(+) [side 2] + L-isoleucine [side 2] + L-tyrosine [side 1]
Mass and charge balanced. Transport between compartments.

The same reaction in each source database:
- BiGG r1904 (Y+LAT2 Utilized transport): L-Isoleucine [cytosol] + Sodium [cytosol] + L-Tyrosine [extracellular] = L-Tyrosine [cytosol] + L-Isoleucine [extracellular] + Sodium [extracellular]
- VMH r1904: Sodium [extracellular] + L-tyrosine [cytosol] + L-isoleucine [extracellular] => Sodium [cytosol] + L-isoleucine [cytosol] + L-tyrosine [extracellular]
